MeCP2 drives hepatocellular carcinoma progression via enforcing HOXD3 promoter methylation and expression through the HB‐EGF/EGFR pathway
MeCP2 drives hepatocellular carcinoma progression via enforcing HOXD3 promoter methylation and expression through the HB‐EGF/EGFR pathway. Lumin Wang, et al. Mol Oncol. 2021 Nov;15(11):3147-3163. PMC8564637, F7

Proposed model of MeCP2 binding to the HOXD3 upstream methylated promoter via the HB‐EGF–EGFR‐ERK1/2 signaling pathway to regulate the invasion, metastasis, and angiogenesis of HCC.

Text mining of the figure suggests these Homo sapiens genes: MECP2, CREB1, HOXD3, HBEGF, EGFR
